RHEA:77979: colleterpenol synthase

Enzyme classification: EC 4.2.3.213, colleterpenol synthase
Equation: all-trans-hexaprenyl diphosphate + H2O = colleterpenol + diphosphate
Left side:
- all-trans-hexaprenyl diphosphate [all-trans-hexaprenyl diphosphate(3−)]: CHEBI:58179; formula C30H49O7P2, charge -3; SMILES CC(C)=CCC/C(C)=C/CC/C(C)=C/CC/C(C)=C/CC/C(C)=C/CC/C(C)=C/COP(=O)([O-])OP(=O)([O-])[O-]
- H2O [water]: CHEBI:15377; formula H2O, charge 0; SMILES O
Right side:
- colleterpenol: CHEBI:192981; formula C30H50O, charge 0; SMILES CC(C)=CCC/C(C)=C/CC[C@](C)(O)[C@H]1C/C=C(\C)CC/C=C(\C)CC/C=C(\C)CC1
- diphosphate [diphosphate(3−)]: CHEBI:33019; formula HO7P2, charge -3; SMILES O=P([O-])([O-])OP(=O)([O-])O
Reaction SMILES (left to right): CC(C)=CCC/C(C)=C/CC/C(C)=C/CC/C(C)=C/CC/C(C)=C/CC/C(C)=C/COP(=O)([O-])OP(=O)([O-])[O-].[H]O[H]>>CC(C)=CCC/C(C)=C/CC[C@](C)(O)[C@H]1C/C=C(\C)CC/C=C(\C)CC/C=C(\C)CC1.O=P([O-])([O-])OP(=O)([O-])O
Status: approved, chemically balanced.
Cross-references: MetaCyc RXN-24155; KEGG R13228

Enzymes curated in Swiss-Prot (1 proteins, 1 organisms):
- Colletotrichum gloeosporioides (Anthracnose fungus) (Glomerella cingulata): GCG54_00000376, Colleterpenol synthase (A0A8H4CUY8; physiological direction left-to-right; experimental; PMID:35650436)

Literature: PMID:35650436
